Caption: Summary of substrates for oxidative metabolism in the normal and FGR fetus. The major substrates for oxidative metabolism in late gestation in fetuses from healthy pregnancies and fetuses from pregnancies complicated by placental insufficiency-induced FGR. Differences in substrate source. Metabolism and pathway flux are indicated
Paper: Fetal nutrient flux and oxidative metabolism during hypoxia: adaptive responses to defend fetal growth. Hannah M. Kyllo, et al. Philos Trans R Soc Lond B Biol Sci. 2025 Aug 21;380(1933). PMC12368536, F3
Pathway figure: Substrates for oxidative metabolism in the normal and FGR fetus
